FABP4 in ovarian cancer
Organism: Homo sapiens. WikiPathways WP4400.
Classified as: ovarian cancer; microRNA pathway; neoplastic cell; cancer pathway

Regulation of FABP4 in ovarian cancer. FABP4 (fatty acid binding protein) can substantially increase metastatic potential of ovarian cancer cells, and leads to more aggressive disease. Mir-409-3p negatively regulates FABP4 in ovarian cancer cells, and mir-409-3p is decreased in hypoxic conditions. Pink arrows indicates potential therapuetic therapeutic stratgeies; in Gharpure et al, DOPC nanoliposomes containing either miR-409-3p mimic or FABP4 siRNA was shown to inhibit tumor progression. 
Description was adapted from Gharpure et al.

Steps of the pathway (the order is not curated; it follows the arrows of the diagram):
1. Hypoxia -| MIR409 [tumor cell]
2. MIR409 [tumor cell] -| FABP4 [tumor cell]
3. FABP4 [tumor cell] => Aggressive disease (dashed line)
4. mir-409-3p mimic [vesicle] -| FABP4 [tumor cell]
5. FABP4 siRNA [vesicle] -| FABP4 [tumor cell]

Gene products (2): FABP4, MIR409

Diagram labels: Legend; Tumor cell
References:
- Gharpure KM et al. (2018) FABP4 as a key determinant of metastatic potential of ovarian cancer. Nat Commun. PMID 30050129